# Uncharacterized protein YdaV (ydaV, b1360, UniProt P77546)

Organism: Escherichia coli K-12 MG1655
General function: DNA replication

## Gene Ontology
Function: ATP binding; DNA replication; sequence-specific DNA binding